Pathway network analysis
Gas chromatography-time of flight/mass spectrometry-based metabonomics of changes in the urinary metabolic profile in osteoarthritic rats. Hui Jiang, et al. Exp Ther Med. 2018 Mar;15(3):2777-2785. PMC5867455, F6

Pathway network analysis. Metabolites in the red frame depict those that are increased in the KOA model group when compared to the control group; metabolites in the green frame depict those that are decreased in the KOA model group when compared to the control group. Both denote the endogenous metabolites identified which are associated with various possible metabolic pathways. KOA, knee osteoarthritis; TCA, triglycerides; UTP, uridine-triphosphate; ATP, adenosine triphosphate; CTP, cytidine triphosphate; OAA, oxaloacetate; E4P, erythrose 4-phosphate; DMAP, N,N-Dimethylpyridin-4-amine; succinyl CoA, Succinyl-Coenzyme A; *P<0.05 vs. control, **P<0.01 vs. control.
